Organism: Homo sapiens
Source: UniProt tissue, tissue

Members (6):
CBLL2, GCNA, JAM3, NANOS3, TBC1D21, TXNDC8

Category: Elongated spermatids